Caption: Targets of antifolate drugs. As indicated by red blunted arrows, bioactivated PAS (hydroxy-H2PteGlu), trimethoprim, and WR99210 inhibit DfrA; 4-aminobenzene sulfonamides and dapsone inhibit FolP1. PAS is a prodrug that is activated through the folate biosynthetic pathway (shown on the left). PAS differs from PABA by the presence of a hydroxyl group in the ortho position (circled in red). The native folate synthesis pathway is represented on the right. During bioactivation, PAS serves as an alternate substrate to PABA and is sequentially converted to hydroxy-H2Pte and hydroxy-H2PteGlu by FolP1 and FolC, respectively. Relevant enzymes are blue. Abbreviations: DHPPP, 7,8-dihydropterin pyrophosphate; PABA, para-aminobenzoic acid; Glu, glutamate; H2Pte, dihydropteroate; H2PteGlu, dihydrofolate; H4PteGlu, tetrahydrofolate; DHPS, H2Pte synthase; DHFS, dihydrofolate synthase; DHFR, dihydrofolate reductase.
Paper: Mycobacterium tuberculosis Folate Metabolism and the Mechanistic Basis for para-Aminosalicylic Acid Susceptibility and Resistance. Yusuke Minato, et al. Antimicrob Agents Chemother. 2015 Sep;59(9):5097-5106. PMC4538520, F2
Pathway figure: Targets of antifolate drugs
